# Tumor necrosis factor receptor superfamily member 16 (NGFR) (Tumor necrosis factor receptor superfamily member 16, NGFR, UniProt P08138)

Organism: Homo sapiens

## Function
Plays a role in the regulation of the translocation of GLUT4 to the cell surface in adipocytes and skeletal muscle cells in response to insulin, probably by regulating RAB31 activity, and thereby contributes to the regulation of insulin-dependent glucose uptake (By similarity). Low affinity receptor which can bind to NGF, BDNF, NT-3, and NT-4. Can mediate cell survival as well as cell death of neural cells. Necessary for the circadian oscillation of the clock genes ARNTL/BMAL1, PER1, PER2 and NR1D1 in the suprachiasmatic nucleus (SCN) of the brain and in liver and of the genes involved in glucose and lipid metabolism in the liver.

## Reactions it takes part in
1-phosphatidylinositol 4,5-bisphosphate phosphodiesterase gamma-1 + Lysophosphatidic acid receptor 4 => NGF-NGFR complex + [Tumor necrosis factor receptor superfamily member 16 (NGFR):DPM2-KLK2-NGF complex] + Lysophosphatidic acid receptor 4 + 1-phosphatidylinositol 4,5-bisphosphate phosphodiesterase gamma-1
DPM2-KLK2-NGF complex + Tumor necrosis factor receptor superfamily member 16 (NGFR) => [NGF-NGFR complex:DPM2-KLK2-NGF complex:Tumor necrosis factor receptor superfamily member 16 (NGFR):1-phosphatidylinositol 4,5-bisphosphate phosphodiesterase gamma-1 (PLCG1):Lysophosphatidic acid receptor 4]
Tumor necrosis factor receptor superfamily member 16 (NGFR) + Beta-nerve growth factor + Kallikrein-2 (KLK2) + Dolichol phosphate-mannose biosynthesis regulatory protein (DPM2) => [NGF-NGFR complex:DPM2-KLK2-NGF complex:Tumor necrosis factor receptor superfamily member 16 (NGFR):1-phosphatidylinositol 4,5-bisphosphate phosphodiesterase gamma-1 (PLCG1):Lysophosphatidic acid receptor 4]
DPM2-KLK2-NGF complex + Tumor necrosis factor receptor superfamily member 16 (NGFR) => [DPM2-KLK2-NGF-NGFR complex:DPM2-KLK2-NGF complex:Tumor necrosis factor receptor superfamily member 16 (NGFR):Lysophosphatidic acid receptor 4:1-phosphatidylinositol 4,5-bisphosphate phosphodiesterase gamma-1 (PLCG1)]
DPM2-KLK2-NGF complex => [NGF-NGFR complex:DPM2-KLK2-NGF complex:Tumor necrosis factor receptor superfamily member 16 (NGFR):1-phosphatidylinositol 4,5-bisphosphate phosphodiesterase gamma-1 (PLCG1):Lysophosphatidic acid receptor 4]
1-phosphatidylinositol 4,5-bisphosphate phosphodiesterase gamma-1 (PLCG1) + Lysophosphatidic acid receptor 4 => [NGF-NGFR complex:DPM2-KLK2-NGF complex:Tumor necrosis factor receptor superfamily member 16 (NGFR):1-phosphatidylinositol 4,5-bisphosphate phosphodiesterase gamma-1 (PLCG1):Lysophosphatidic acid receptor 4]
DPM2-KLK2-NGF complex + Tumor necrosis factor receptor superfamily member 16 (NGFR) + 1-phosphatidylinositol 4,5-bisphosphate phosphodiesterase gamma-1 (PLCG1) + Lysophosphatidic acid receptor 4 => [NGF-NGFR complex:DPM2-KLK2-NGF complex:Tumor necrosis factor receptor superfamily member 16 (NGFR):1-phosphatidylinositol 4,5-bisphosphate phosphodiesterase gamma-1 (PLCG1):Lysophosphatidic acid receptor 4]
[NGF-NGFR complex:DPM2-KLK2-NGF complex:Tumor necrosis factor receptor superfamily member 16 (NGFR):1-phosphatidylinositol 4,5-bisphosphate phosphodiesterase gamma-1 (PLCG1):Lysophosphatidic acid receptor 4] + Water => PIP2
DPM2-KLK2-NGF-NGFR complex + Tumor necrosis factor receptor superfamily member 16 (NGFR) + 1-phosphatidylinositol 4,5-bisphosphate phosphodiesterase gamma-1 (PLCG1) + Lysophosphatidic acid receptor 4 => [DPM2-KLK2-NGF-NGFR complex:Dolichol phosphate-mannose biosynthesis regulatory protein (DPM2):Kallikrein-2 (KLK2):Beta-nerve growth factor:Tumor necrosis factor receptor superfamily member 16 (NGFR):1-phosphatidylinositol 4,5-bisphosphate phosphodiesterase gamma-1 (PLCG1):Lysophosphatidic acid receptor 4]
[DPM2-KLK2-NGF-NGFR complex:Dolichol phosphate-mannose biosynthesis regulatory protein (DPM2):Kallikrein-2 (KLK2):Beta-nerve growth factor:Tumor necrosis factor receptor superfamily member 16 (NGFR):1-phosphatidylinositol 4,5-bisphosphate phosphodiesterase gamma-1 (PLCG1):Lysophosphatidic acid receptor 4] + Water => PIP2